AMP biosynthesis via salvage pathway in Synechococcus sp. (strain ATCC 27144 / PCC 6301 / SAUG 1402/1) (Anacystis nidulans)

Class: Purine metabolism

Sub-pathway: AMP from ADP
Step 1 of 1: Adenylate kinase, gene adk (syc1884_d), UniProt O24706, EC 2.7.4.3
  AMP + ATP = 2 ADP [RHEA:12973]
  Location: Cytoplasm
  Evidence for the pathway: by sequence model

Sub-pathway: AMP from adenine
Step 1 of 1: Adenine phosphoribosyltransferase, gene apt (syc1650_d), UniProt Q5N1I0, EC 2.4.2.7
  AMP + diphosphate = 5-phospho-alpha-D-ribose 1-diphosphate + adenine [RHEA:16609]
  Location: Cytoplasm
  Function: Catalyzes a salvage reaction resulting in the formation of AMP, that is energically less costly than de novo synthesis.
  Evidence for the pathway: by sequence model
